Organism: Escherichia coli K-12 MG1655
EC: 3.1.3.-
General function: regulation of chemotaxis
Specific function: Plays an important role in bacterial chemotaxis signal transduction pathway by accelerating the dephosphorylation of phosphorylated CheY (CheY-P).

Gene Ontology
Function: bacterial-type flagellum; bacterial-type flagellum-dependent swimming motility; chemotaxis; cytosol; dephosphorylation; phosphoprotein phosphatase activity; plasma membrane; regulation of chemotaxis

Protein: Protein phosphatase CheZ (cheZ, b1881, UniProt P0A9H9)